Class: enzyme

Ligands:
VER-246608 (inhibitor, inhibition, family selective; pIC50 7.0; human; PMID 25404640)

Target: pyruvate dehydrogenase kinase 4
Family: PDHK family
Genes: human PDK4; mouse Pdk4; rat Pdk4